Curated chemical-gene interactions, Comparative Toxicogenomics Database
Organism: Rattus norvegicus

Effects on cell and tissue processes:
- the compound results in increased apoptotic DNA fragmentation, in Thymocytes, Cells, Cultured (PMID 1649056)

Compound: Mitoguazone (MeSH D008935)
